Compound: Pulverochromenol
KEGG compound C09031

Properties
  Formula: C20H22O4
  Exact mass: 326.1518
  Mol weight: 326.39

Classification
  Lipids > PK  Polyketides > PK13 Aromatic polyketides > PK1311 Benzopyranoids
  Phytochemical compounds > Polyketides > Pyrones > Chromones

Cross-references
  CAS: 85394-12-3
  PubChem: 11223
  KNApSAcK: C00002443
  NIKKAJI: J2.767.831I
